Protein-with-sequence-SGVFTQ (cpd27986) in ModelSEED biochemistry

Synonyms: a protein with sequence SGVFTQ

MetaCyc Protein-with-sequence-SGVFTQ

Formed in:
- Protein-with-sequence-SGVTFQGKFKK <=> Protein-with-sequence-GKFKK + Protein-with-sequence-SGVFTQ (rxn21433, EC 3.4.22.69)
- H2O + Protein-with-sequence-SGVTFQGKFKK <=> Protein-with-sequence-GKFKK + Protein-with-sequence-SGVFTQ (rxn44050, EC 3.4.22.69)